Pathway figure: Proposed model of mTOR myogenic signaling
Paper: Distinct amino acid–sensing mTOR pathways regulate skeletal myogenesis. Mee-Sup Yoon, et al. Mol Biol Cell. 2013 Dec 1;24(23):3754-3763. PMC3843001, F9

Caption: A proposed model of mTOR myogenic signaling. Amino acids activate two pathways of opposing functions in myogenesis. The Rag GTPases activate mTORC1 and subsequently suppress the PI3K-Akt pathway through IRS1 phosphorylation. The Vps34-PLD1-PA pathway activates a kinase-independent function of mTOR that regulates myogenic expression of IGF-II. A third mTOR pathway, mediated by MyoD and follistatin, is rapamycin sensitive and kinase dependent but is independent of amino acids.
